NUP93
Organism: Homo sapiens

Complexes listed under this subunit:
- NUP93 x2, NUP35 x2 [PDB; PDB:7mw1]